Organism: Homo sapiens
Source: CollecTRI2
Regulator class: DNA-binding transcription factor
Content: signed links from curated resources and from text mining of abstracts (ExTRI2); counts in brackets are statements of an increase or a decrease

Activated targets (96):
- ABCA3 (ATP binding cassette subfamily A member 3): ExTRI2 (2 up, 0 down); PMID 27190064
- ACVRL1 (activin A receptor like type 1): GEREDB; PMID 20803090
- AJUBA (ajuba LIM protein): ExTRI2 (2 up, 0 down); PMID 29299158
- ALPL (alkaline phosphatase, biomineralization associated): GEREDB; PMID 11477103
- AMH (anti-Mullerian hormone): ExTRI2; PMID 25322464
- ATG5 (autophagy related 5): ExTRI2; PMID 34313719
- ATM (ATM serine/threonine kinase): ExTRI2; PMID 25757624
- ATOH8 (atonal bHLH transcription factor 8): ExTRI2; PMID 32923015
- BAMBI (BMP and activin membrane bound inhibitor): ExTRI2, TFactS; PMID 28578012
- BCL2L1 (BCL2 like 1): ExTRI2, GEREDB (3 up, 0 down); PMID 11408477, 15911698
- BGLAP (bone gamma-carboxyglutamate protein): ExTRI2, GEREDB (4 up, 0 down); PMID 12082094, 23362283, 33981975, 12151083
- BMP2 (bone morphogenetic protein 2): ExTRI2 (2 up, 0 down); PMID 28542453, 15498344
- BMP4 (bone morphogenetic protein 4): ExTRI2; PMID 28542453, 25995358
- BMP7 (bone morphogenetic protein 7): ExTRI2, GEREDB (3 up, 0 down); PMID 17127702
- CCN2 (cellular communication network factor 2): ExTRI2, GEREDB (8 up, 1 down); PMID 18668566, 20522428, 22099397, 21804025, 25761878, 22277251, 17317656
- CDKN1A (cyclin dependent kinase inhibitor 1A): ExTRI2, TFactS, GEREDB, NTNU Curated, DoRothEA_A (7 up, 1 down); PMID 11786386, 19819988, 11466619, 35523787, 34134766, 21050181
- CDKN1C (cyclin dependent kinase inhibitor 1C): ExTRI2 (2 up, 0 down); PMID 25757624, 25195859
- CDKN2A (cyclin dependent kinase inhibitor 2A): ExTRI2; PMID 21050181
- CDX2 (caudal type homeobox 2): ExTRI2, NTNU Curated (2 up, 0 down); PMID 18498120
- CHEK2 (checkpoint kinase 2): ExTRI2; PMID 25757624
- CTNNB1 (catenin beta 1): ExTRI2 (2 up, 0 down); PMID 15911698, 16621789
- CXCL12 (C-X-C motif chemokine ligand 12): CytReg; PMID 25069965
- CXCL2 (C-X-C motif chemokine ligand 2): ExTRI2, TRRUST, CytReg (6 up, 0 down); PMID 17363596
- DLX3 (distal-less homeobox 3): ExTRI2, TFactS, GEREDB (4 up, 0 down); PMID 11788714
- DMP1 (dentin matrix acidic phosphoprotein 1): ExTRI2; PMID 23362283
- DSG4 (desmoglein 4): ExTRI2, NTNU Curated; PMID 18692037
- DSPP (dentin sialophosphoprotein): TFactS; PMID 20843790
- DUSP6 (dual specificity phosphatase 6): ExTRI2; PMID 23665221
- EDN1 (endothelin 1): ExTRI2 (2 up, 0 down); PMID 22299030, 3586598
- ENG (endoglin): ExTRI2; PMID 25393508
- FAM3C (FAM3 metabolism regulating signaling molecule C): ExTRI2; PMID 34378027
- FOXC2 (forkhead box C2): ExTRI2; PMID 26824865
- FRZB (frizzled related protein): ExTRI2; PMID 29979633
- FSHB (follicle stimulating hormone subunit beta): GEREDB; PMID 20810560
- GADD45B (growth arrest and DNA damage inducible beta): ExTRI2, TFactS (2 up, 0 down); PMID 16144844
- GADD45G (growth arrest and DNA damage inducible gamma): SIGNOR (2 up, 0 down); PMID 22219353
- GATA3 (GATA binding protein 3): SIGNOR (2 up, 0 down); PMID 22219353
- GPNMB (glycoprotein nmb): ExTRI2; PMID 17034042
- HAMP (hepcidin antimicrobial peptide): ExTRI2 (8 up, 1 down); PMID 28438754, 22675442, 23399021, 33771600, 34679725, 27688041, 18997172, 25393508 and 2 more
- HES5 (hes family bHLH transcription factor 5): ExTRI2; PMID 14500836
- HEY1 (hes related family bHLH transcription factor with YRPW motif 1): ExTRI2, TFactS (2 up, 0 down); PMID 14739937, 14597575
- HIVEP2 (HIVEP zinc finger 2): ExTRI2; PMID 23362283
- IBSP (integrin binding sialoprotein): ExTRI2, TRRUST, NTNU Curated (3 up, 0 down); PMID 23485603, 22492284, 24042587
- ID1 (inhibitor of DNA binding 1): ExTRI2, TFactS, NTNU Curated (11 up, 1 down); PMID 20522807, 12296825, 23199293, 19424179, 11700304, 16628634, 15923183, 16716349 and 7 more
- ID2 (inhibitor of DNA binding 2): ExTRI2, TFactS, DoRothEA_A (3 up, 0 down); PMID 20674548, 22421219, 31539631
- ID3 (inhibitor of DNA binding 3): ExTRI2, TFactS, NTNU Curated, DoRothEA_A (4 up, 0 down); PMID 21056086, 18372118, 16716349, 17347486
- IFRD1 (interferon related developmental regulator 1): ExTRI2; PMID 27856249
- IGHMBP2 (immunoglobulin mu DNA binding protein 2): ExTRI2; PMID 22474292
- IL11 (interleukin 11): ExTRI2, CytReg (4 up, 0 down); PMID 20927330, 21931225, 23397032
- IL1A (interleukin 1 alpha): ExTRI2 (2 up, 0 down); PMID 24185914
- IL1B (interleukin 1 beta): ExTRI2 (4 up, 0 down); PMID 21571370
- JUNB (JunB proto-oncogene, AP-1 transcription factor subunit): ExTRI2, GEREDB (2 up, 0 down); PMID 12055092, 20981476, 28809431
- LEP (leptin): ExTRI2 (3 up, 0 down); PMID 22087763, 26318657
- MMP2 (matrix metallopeptidase 2): ExTRI2, NTNU Curated (4 up, 0 down); PMID 19056927, 25761878
- MMP9 (matrix metallopeptidase 9): ExTRI2; PMID 30729278
- MSX1 (msh homeobox 1): ExTRI2, TFactS; PMID 34995814
- MSX2 (msh homeobox 2): ExTRI2, NTNU Curated, Pavlidis2021 (5 up, 0 down); PMID 14551209, 21471203, 16753021
- MYC (MYC proto-oncogene, bHLH transcription factor): ExTRI2, TFactS, Pavlidis2021 (3 up, 0 down); PMID 15576399
- NFATC1 (nuclear factor of activated T cells 1): ExTRI2; PMID 23362283
- NFATC3 (nuclear factor of activated T cells 3): ExTRI2; PMID 27190064
- NKX2-5 (NK2 homeobox 5): ExTRI2, TFactS (2 up, 0 down); PMID 14662776, 24293546, 35281600
- NKX6-3 (NK6 homeobox 3): ExTRI2; PMID 30308041
- NOG (noggin): ExTRI2, NTNU Curated (2 up, 0 down); PMID 20667911
- OMD (osteomodulin): ExTRI2; PMID 31638177
- PPARG (peroxisome proliferator activated receptor gamma): ExTRI2, TFactS, SIGNOR, NTNU Curated (6 up, 0 down); PMID 16580992, 12589053, 23071089, 26813528, 26466345
- PPARGC1A (PPARG coactivator 1 alpha): ExTRI2; PMID 35063533
- RUNX1 (RUNX family transcription factor 1): ExTRI2, NTNU Curated (2 up, 0 down); PMID 17213321
- RUNX2 (RUNX family transcription factor 2): ExTRI2, GOA, Pavlidis2021 (12 up, 0 down); PMID 19664780, 24692107, 15974848, 11395480, 12151083, 16326713, 20851880, 23362283 and 3 more
- S1PR2 (sphingosine-1-phosphate receptor 2): ExTRI2 (2 up, 0 down); PMID 31648327, 29615404
- SATB2 (SATB homeobox 2): SIGNOR (2 up, 0 down); PMID 22219353
- SMAD2 (SMAD family member 2): ExTRI2; PMID 19473993
- SMAD4 (SMAD family member 4): ExTRI2; PMID 30914782
- SMAD6 (SMAD family member 6): ExTRI2, SIGNOR, NTNU Curated (8 up, 0 down); PMID 22219353, 17215250, 22072987, 10692396, 16326713, 11585340, 22705548, 12733721 and 2 more
- SMAD7 (SMAD family member 7): ExTRI2, TFactS, GEREDB (2 up, 0 down); PMID 16436528, 12944489, 15923183, 11527422
- SNAI1 (snail family transcriptional repressor 1): ExTRI2 (2 up, 0 down); PMID 29299158, 25003810, 25393508
- SOX4 (SRY-box transcription factor 4): ExTRI2; PMID 20981476
- SOX9 (SRY-box transcription factor 9): ExTRI2; PMID 35180001
- SP7 (Sp7 transcription factor): ExTRI2, GEREDB (4 up, 0 down); PMID 18703512, 30735122, 23362283
- SPHK1 (sphingosine kinase 1): ExTRI2; PMID 25942476
- SPP1 (secreted phosphoprotein 1): ExTRI2, TFactS, GOA, GEREDB, DoRothEA_A (10 up, 0 down); PMID 21467818, 21276840, 20965237, 19664780, 14672939, 10625647, 21476304
- TAGLN (transgelin): TFactS; PMID 12582250
- TBX1 (T-box transcription factor 1): ExTRI2; PMID 16547957
- TBX2 (T-box transcription factor 2): ExTRI2; PMID 19661464
- TBX20 (T-box transcription factor 20): ExTRI2; PMID 35281600
- TCF7L2 (transcription factor 7 like 2): GEREDB; PMID 20803090
- TIMP1 (TIMP metallopeptidase inhibitor 1): ExTRI2; PMID 35483086
- TIMP2 (TIMP metallopeptidase inhibitor 2): ExTRI2; PMID 35483086
- TNC (tenascin C): ExTRI2; PMID 34845375
- TNFAIP8 (TNF alpha induced protein 8): ExTRI2 (2 up, 0 down); PMID 34134766
- TNFRSF11B (TNF receptor superfamily member 11b): ExTRI2, TRRUST, TFactS, GEREDB, DoRothEA_A (5 up, 0 down); PMID 11139569, 14672939, 33646885
- TNFSF11 (TNF superfamily member 11): ExTRI2, TFactS, CytReg, GEREDB (4 up, 1 down); PMID 17967138, 26123746
- UCP1 (uncoupling protein 1): ExTRI2; PMID 35063533
- VDR (vitamin D receptor): ExTRI2; PMID 26123746
- WIF1 (Wnt inhibitory factor 1): ExTRI2 (2 up, 0 down); PMID 21986617, 21270055
- WNT4 (Wnt family member 4): ExTRI2 (2 up, 0 down); PMID 30729278
- YAP1 (Yes1 associated transcriptional regulator): ExTRI2 (2 up, 0 down); PMID 19914168, 27225772

Repressed targets (29):
- SCARB1 (scavenger receptor class B member 1): ExTRI2 (0 up, 2 down); PMID 33638940
- WNT1 (Wnt family member 1): ExTRI2 (0 up, 2 down); PMID 36711474, 37729232
- SOX2 (SRY-box transcription factor 2): ExTRI2 (0 up, 2 down); PMID 35905726, 22085933
- FN1 (fibronectin 1): ExTRI2; PMID 23429583
- GDNF (glial cell derived neurotrophic factor): ExTRI2; PMID 29750278
- MIR206 (microRNA 206): ExTRI2; PMID 19341710
- ACTA1 (actin alpha 1, skeletal muscle): ExTRI2; PMID 23429583
- GFAP (glial fibrillary acidic protein): ExTRI2 (1 up, 1 down); PMID 16860915, 26317208
- ACAN (aggrecan): ExTRI2; PMID 25937027
- DPYSL2 (dihydropyrimidinase like 2): NTNU Curated; PMID 20926379
- KRT5 (keratin 5): ExTRI2; PMID 32589363
- HAND1 (heart and neural crest derivatives expressed 1): ExTRI2, SIGNOR (2 up, 1 down); PMID 22219353, 22085933
- CDH1 (cadherin 1): ExTRI2; PMID 29299158, 34104086
- COL2A1 (collagen type II alpha 1 chain): ExTRI2 (1 up, 1 down); PMID 11445007, 25937027
- VEGFA (vascular endothelial growth factor A): ExTRI2, NTNU Curated (3 up, 3 down); PMID 15721310, 30729278, 31338931, 19506300
- ACTA2 (actin alpha 2, smooth muscle): ExTRI2, GEREDB; PMID 17525996
- NODAL (nodal growth differentiation factor): ExTRI2 (0 up, 2 down); PMID 18981480, 22949641
- MYOG (myogenin): ExTRI2 (0 up, 3 down); PMID 9299554
- STAT1 (signal transducer and activator of transcription 1): ExTRI2 (0 up, 2 down); PMID 20981476, 35523787
- MMP12 (matrix metallopeptidase 12): ExTRI2; PMID 10973958
- FGFR1 (fibroblast growth factor receptor 1): ExTRI2; PMID 12586333
- POMC (proopiomelanocortin): ExTRI2; PMID 15695370, 31394504
- FGF8 (fibroblast growth factor 8): ExTRI2; PMID 22240098
- PDGFA (platelet derived growth factor subunit A): ExTRI2, NTNU Curated (0 up, 3 down); PMID 22964636
- AQP5 (aquaporin 5): ExTRI2; PMID 32746702
- PTGS1 (prostaglandin-endoperoxide synthase 1): ExTRI2 (0 up, 2 down); PMID 33043005
- PTX3 (pentraxin 3): ExTRI2; PMID 35429060
- PDE4D (phosphodiesterase 4D): ExTRI2; PMID 30900165
- TP53 (tumor protein p53): ExTRI2; PMID 25742798

Targets with no sign in the literature, given a positive sign by the database's default rules (32):
- BMPR1A (bone morphogenetic protein receptor type 1A): ExTRI2; PMID 14991070
- PPIF (peptidylprolyl isomerase F): ExTRI2; PMID 6798964
- PARVB (parvin beta): ExTRI2; PMID 22072987
- NANOG (Nanog homeobox): ExTRI2; PMID 25003810
- CRELD2 (CRELD disulfide isomerase 2): NTNU Curated; PMID 24019898
- GJA1 (gap junction protein alpha 1): TFactS
- SACK1G (scaffolding CK1 anchoring protein G): ExTRI2; PMID 24554596
- MMP1 (matrix metallopeptidase 1): NTNU Curated; PMID 11502752
- AHR (aryl hydrocarbon receptor): TFactS
- MAPK14 (mitogen-activated protein kinase 14): ExTRI2; PMID 14718543
- NFKBIA (NFKB inhibitor alpha): ExTRI2; PMID 28370465
- LIFR (LIF receptor subunit alpha): ExTRI2; PMID 25068129
- DLX5 (distal-less homeobox 5): ExTRI2; PMID 16326713
- GATA2 (GATA binding protein 2): GEREDB; PMID 17183467
- MIR32 (microRNA 32): ExTRI2; PMID 30881496
- MAPK1 (mitogen-activated protein kinase 1): ExTRI2; PMID 23665221
- OLIG2 (oligodendrocyte transcription factor 2): ExTRI2, NTNU Curated; PMID 18682850
- TGFB1 (transforming growth factor beta 1): ExTRI2; PMID 33646306, 10208426
- TLX2 (T cell leukemia homeobox 2): ExTRI2; PMID 11438941, 9550720
- HOXD3 (homeobox D3): ExTRI2; PMID 32061928
- CSF1 (colony stimulating factor 1): NTNU Curated; PMID 16707491
- PTGS2 (prostaglandin-endoperoxide synthase 2): ExTRI2; PMID 24418675
- ANKRD1 (ankyrin repeat domain 1): TFactS
- AVPR2 (arginine vasopressin receptor 2): ExTRI2; PMID 22609550
- COL1A2 (collagen type I alpha 2 chain): NTNU Curated; PMID 9886263
- MAPK3 (mitogen-activated protein kinase 3): ExTRI2; PMID 23665221
- PDGFC (platelet derived growth factor C): TFactS
- BTG2 (BTG anti-proliferation factor 2): ExTRI2; PMID 17363596
- ESR1 (estrogen receptor 1): ExTRI2; PMID 25165122
- SMAD3 (SMAD family member 3): ExTRI2; PMID 30377137
- CDKN1B (cyclin dependent kinase inhibitor 1B): GEREDB; PMID 19819988
- DCTN6 (dynactin subunit 6): ExTRI2; PMID 34134766

Regulator: SMAD1 (SMAD family member 1)
